ACADL (Homo sapiens): relations recorded in PathBank
Pathway Commons derived these pairs by rule from the database's reactions. Any PMIDs belong to those reactions, and may not test the pair.

ACADL catalyses a step that follows the step catalysed by ACAD8; IVD; MECR.
ACADL catalyses a step that precedes the step catalysed by ACAD8 [PMID 1047780, 2565344, 3035565, 7698750, 8276399, 8973539 and 9 more]; IVD [PMID 1047780, 8973539, 9214289, 9469587, 9819701, 10407780 and 2 more]; MECR.